Efcab7-Evc-Evc2-Iqce complex
Organism: Mus musculus
Source: CORUM 5.0

Subunits:
Efcab7
Evc
Evc2
Iqce